MNXR181300: alcohol dehydrogenase [NAD(P)+]

Reaction: (S)-cis-verbenol + NADP(+) = (R)-(+)-citronellal + NADPH
Not balanced or not checked.
Compounds:
- (S)-cis-verbenol (MNXM30094; chebi:233296), C10H16O, charge 0, SMILES CC1=C[C@H](O)[C@H]2C[C@@H]1C2(C)C
- NADP(+) (MNXM5; chebi:58349), C21H25N7O17P3, charge -3, SMILES NC(=O)C1=CC=C[N+]([C@@H]2O[C@H](COP(=O)([O-])OP(=O)([O-])OC[C@H]3O[C@@H](N4C=NC5=C4N=CN=C5N)[C@H](OP(=O)([O-])[O-])[C@@H]3O)[C@@H](O)[C@H]2O)=C1
- (R)-(+)-citronellal (MNXM5387; chebi:299), C10H18O, charge 0, SMILES CC(C)=CCC[C@@H](C)CC=O
- NADPH (MNXM738702; chebi:57783), C21H26N7O17P3, charge -4, SMILES NC(=O)C1=CN([C@@H]2O[C@H](COP(=O)([O-])OP(=O)([O-])OC[C@H]3O[C@@H](N4C=NC5=C4N=CN=C5N)[C@H](OP(=O)([O-])[O-])[C@@H]3O)[C@@H](O)[C@H]2O)C=CC1
EC numbers: 1.1.1.71 (alcohol dehydrogenase [NAD(P)(+)])

The same reaction in each source database:
- ModelSEED rxn35965 (alcohol dehydrogenase [NAD(P)+]; ALCOHOL-DEHYDROGENASE-NADP+-RXN.c.metaexp.CPD-12885_CPD-8832_NADP_NADPH; alcohol dehydrogenase [NAD(P)]; alcohol:NAD(P)+ oxidoreductase; aldehyde reductase (NADPH/NADH); retinal reductase): NADP + 3 H+ + (+)-cis-verbenol = NADPH + (R)-(+)-Citronellal
